A compound

Properties:
Formula: C8H13NO4
Exact mass: 187.0845
Mol weight: 187.19

Pathways:
Quorum sensing (map02024)

Classification:
Lipids > FA  Fatty acyls > FA08 Fatty amides > FA0803 Fatty acyl homoserine lactones

Name of this compound: N-(3-Hydroxybutanoyl)-L-homoserine lactone
KEGG compound C21195
Also called: 3-Hydroxy-C4-HSL; N-[(RS)-3-Hydroxybutyryl]-L-homoserine lactone

Cross-references:
CAS: 1325550-06-8
PubChem: 316933494
LIPIDMAPS: LMFA08030029
